Organism: Bordetella pertussis (strain Tohama I / ATCC BAA-589 / NCTC 13251)

Sub-pathway: glutathione from L-cysteine and L-glutamate
Step 2 of 2: Glutathione synthetase, gene gshB (BP1499), UniProt Q7VY62, EC 6.3.2.3
  gamma-L-glutamyl-L-cysteine + glycine + ATP = glutathione + ADP + phosphate + H(+) [RHEA:13557]
  Cofactors: Mg(2+), Mn(2+)
  Evidence for the pathway: by sequence model

Pathway: glutathione biosynthesis (sulfur metabolism) in Bordetella pertussis (strain Tohama I / ATCC BAA-589 / NCTC 13251).
